MNXR140821: reaction in the MetaNetX namespace

Reaction: 2 a reduced two electron carrier (MNXM36) + 3,4,3',4'-tetradehydroisozeaxanthin (MNXM722818) = 2 Acceptor (MNXM8975) + Bisdehydro-beta-carotene/ Tetradehydro-beta-carotene (MNXM9944) + 2 H2O (WATER)
Not balanced or not checked.
Compounds:
- a reduced two electron carrier (MNXM36; metacycM:Donor-H2), H4*, charge 0, SMILES [H][*]([H])([H])[H]
- 3,4,3',4'-tetradehydroisozeaxanthin (MNXM722818; metacycM:CPD-7854), C40H52O2, charge 0, SMILES CC1=C(/C=C/C(C)=C/C=C/C(C)=C/C=C/C=C(C)/C=C/C=C(C)/C=C/C2=C(C)C(O)=CCC2(C)C)C(C)(C)CC=C1O
- Acceptor (MNXM8975; keggC:C00028)
- Bisdehydro-beta-carotene/ Tetradehydro-beta-carotene (MNXM9944; chebi:178730), C40H52, charge 0, SMILES CC1=C(/C=C/C(C)=C/C=C/C(C)=C/C=C/C=C(C)/C=C/C=C(C)/C=C/C2=C(C)C=CCC2(C)C)C(C)(C)CC=C1
- H2O (WATER; mnx:WATER), H2O, charge 0, SMILES [H]O[H]

The same reaction in each source database:
- MetaCyc RXN-8195: 3,4,3',4'-tetradehydro-beta,beta-carotene + 2 H2O + 2 an oxidized electron carrier => 3,4,3',4'-tetradehydroisozeaxanthin + 2 a reduced two electron carrier
- ModelSEED rxn44681: 2 H2O + 2 Acceptor + 3,4,3',4'-tetradehydro-beta,beta-carotene = 3,4,3',4'-tetradehydroisozeaxanthin + 2 Donor-H2
